3,5,7-Trioxododecanoyl-CoA (cpd31093) in ModelSEED biochemistry

formula C33H48N7O20P3S, charge -4, mass 991.2201; SMILES CCCCCC(=O)CC(=O)CC(=O)CC(=O)SCCNC(=O)CCNC(=O)[C@H](O)C(C)(C)COP(=O)([O-])OP(=O)([O-])OC[C@H]1O[C@@H](n2cnc3c(N)ncnc32)[C@H](O)[C@@H]1OP(=O)([O-])[O-]; InChIKey VHFNTMSJVWRHBO-GMHMEAMDSA-J

Synonyms: 3,5,7-trioxododecanoyl-coenzyme A(4-); 3,5,7-trioxolauroyl-CoA(4-); 3,5,7-trioxolauroyl-coenzyme A(4-)

KEGG C20413; MetaCyc CPD-14615; ChEBI 66957

Formed in:
- 3 H+ + 3 Malonyl-CoA + Hexanoyl-CoA <=> 3 CoA + 3 CO2 + 3,5,7-Trioxododecanoyl-CoA (rxn40058, EC 2.3.1.206)
- CoA + tetraketide pyrone => 3,5,7-Trioxododecanoyl-CoA (rxn42241)
- H+ + Malonyl-CoA + 3,5-dioxodecanoyl-CoA <=> CoA + CO2 + 3,5,7-Trioxododecanoyl-CoA (rxn43174)
Consumed in:
- 3,5,7-Trioxododecanoyl-CoA => CoA + H+ + 2,4-dihydroxy-6-pentylbenzoic acid (rxn40123, EC 4.4.1.26)
- 3,5,7-Trioxododecanoyl-CoA => CoA + CO2 + 5-n-amylresorcinol (rxn48204)